FASN (fatty acid synthase)
Signalling relations curated in SPIKE. Organism: Homo sapiens.

Interacts with: YWHAZ [PMID 15161933]; HSP90AB1 (Y2H) [PMID 16263121, 17145710]; IKBKG (IP) [PMID 14743216]; NDRG1 (Y2H) [PMID 17145710]; MAP3K3 (Y2H) [PMID 14743216, 17145710]; MAP3K1 (Y2H) [PMID 14743216, 17145710]; NFKB2 (Y2H) [PMID 14743216, 17145710]; EWSR1 (IP) [PMID 16713569]